Organism: Homo sapiens
Assembly: Heterooctamer

Components:
1. ABCC8 (ATP-binding cassette sub-family C member 8, UniProt Q09428), 4 copies
2. KCNJ11 (ATP-sensitive inward rectifier potassium channel 11, UniProt Q14654), 4 copies

Ligands: MgADP (CHEBI:87194); MgATP (CHEBI:30617); ATP (CHEBI:15422); ADP (CHEBI:16761)
Disease: Diabetes, type II [MONDO:0005148]: A type of diabetes mellitus that is characterized by insulin resistance or desensitization and increased blood glucose levels. This is a chronic disease that can develop gradually over the life of a patient and can be linked to both environmental factors and heredity. Caused by gain-of-function mutation in the pancreatic K+ channel leading to permanent channel activation and dysregulation of insulin release. Treated by administration of sulfonylureas which bind to ABCC8/SUR1, affecting the MgADP/ATP binding which induces K+ channel closure, membrane depolarisation, voltage-gated calcium channel opening and ultimately insulin release.; Persistent hyperinsulinemic hypoglycemia of infancy (PHHI) (= congenital hyperinsulinism of infancy, CHI) [MONDO:0019010], subtype: diazoxide-resistant hyperinsulinism [MONDO:0017186]: A rare endocrine, autosomal recessive hereditary disease, the most frequent cause of severe and persistent hypoglycemia in the neonatal period and early infancy. Characterized by an excessive or uncontrolled insulin secretion and recurrent episodes of profound hypoglycemia requiring rapid and intensive treatment to prevent irreversible brain damage. Caused by loss-of-function mutations in KCNJ11/Kir6.2 and/of ABCC8/SUR1 subunits of the pancreatic K+ channel resulting in either defects of K+ channel trafficking to the surface membrane or disruption of channel gating by nucleotides ultimately causing permanent activity of the voltage-gated calcium channel leading to permanent insulin secretion and hypoglycemia.; neonatal diabetes mellitus with reduced insulin secretion and resultant hyperglycemia [MONDO:0016391]: Neonatal diabetes mellitus presents as hyperglycemia, delayed development of speech and walking and muscle weakness and, in some cases, dehydration and ketoacidosis which may be severe with coma, in a child within the first months of life. Includes Transient (TNDM) [MONDO:0020525] and Permanent neonatal diabetes mellitus (PNDM) [MONDO:0100164]. TNDM infants develop diabetes in the first few weeks of life but go into remission in a few months, with possible relapse to a permanent diabetes state usually around adolescence or as adults. The pancreatic dysfunction may be maintained throughout life, with relapse initiated at times of metabolic stress such as puberty or pregnancy. In PNDM, insulin secretory failure occurs in the late fetal or early post-natal period, does not go into remission and requires continuous insulin treatment. The most extreme cases show Developmental delay-epilepsy-neonatal diabetes (DEND) [Orphanet:79134] syndrome, characterized by marked developmental delay, muscle weakness, epilepsy, dysmorphic feature, and neonatal diabetes, or Intermediate DEND syndrome (iDEND) [MONDO:0020569], a rare, mild form of DEND syndrome, characterised clinically by mild motor, speech or cognitive delay and an absence of epilepsy. Caused by gain-of-function mutation in the pancreatic K+ channel leading to permanent channel activation and dysregulation of insulin release. Treated by administration of sulfonylureas which bind to ABCC8/SUR1, affecting the MgADP/ATP binding which induces K+ channel closure, membrane depolarisation, voltage-gated calcium channel opening and ultimately insulin release.; Leucine-induced hypoglycemia (LIH) [EFO:0006856]: Rare cause of hypoglycemia in which symptomatic hypoglycemia is provoked by high protein feedings. Hypoglycemia is also elicited by administration of oral or intravenous infusions of a single amino acid, leucine.
Reactome: R-HSA-265746, R-HSA-265734
PDB structures: 6C3P, 7S60, 7S5Z, 7S5Y, 7S5X, 7S61
EMDB maps: EMD-7338, EMD-7339
ChEMBL targets: CHEMBL2096972
Evidence: physical interaction evidence used in manual assertion (ECO:0000353); wwpdb:6C3O
References: PMID 29286281, PMID 9488482, PMID 9182806, PMID 17021801, PMID 10194514, PMID 20086079, PMID 18079561, PMID 9382894

Complex: Inward rectifying potassium channel complex, Kir6.2-SUR1
Complex Portal accession: CPX-195
Also called: Sulfonylurea receptor 1, Kir6.2; ATP-sensitive potassium channel complex, Kir6.2-SUR1; KCNJ11-SUR1 complex; K[ATP] channel complex

Weak inwards rectifying plasma membrane channel complex that facilitated the influx of potassium ions in an ATP- and MgADP-dependent manner and results in membrane hyperpolarisation and shortened action potentials. Activated by binding of MgADP or MgATP to the nucleotide binding domains (NBD) of the ABCC8/SUR1 subunit as well as extracellular K+ binding to the KCNJ11/Kir6.2 subunit. If MgATP binds it must first get hydrolised by the ATP hydrolysis activity of the NBD which also generates PtdIns(4,5)P2 from phosphatidylinositol. Channel activation possibly driven by conformational changes resulting from MgADP binding to SUR subunits and reducing ATP affinity to Kir6.2. Inhibited by intracellular ATP or ADP, Mg2+ and polyamines that bind to the Kir6.2 subunits. ATP/ADP probably changes the conformation of Kir6.2 while Mg2+ and polyamines physically block the flow of K+ through the channel pore. Also inhibited by exogenous sulfonylureas by binding to intracellular loops (possibly by displacing MgADP from NBDs) and used to treat diabetic disorders. As ATP is a weak inhibitor Kir6.2 channels can open spontaneously and are classified as constitutively active ion channels. In the absence of ATP (but presence of MgATP), cardiac and pancreatic channels exhibit spontaneous bursts of rapid openings and closings (fast kinetics), which are separated by long closed intervals (slow kinetics). Conversely, ATP destabilizes channel open state and stabilizes its closed states by increasing the speed of gating. Found predominantly in pancreatic beta-cells where glucose metabolism leads to an increase in intracellular ATP and a concomitant fall in MgADP causing closure of K+ channels, membrane depolarization and opening of voltage-gated calcium channels which ultimately triggers insulin release.

Properties: The complex exists in two conformations. In the quatrefoil form, KATP is a symmetrical tetramer; each protomer consists of one K+ channel subunit and one ABC transporter. The K+ channel consists of a transmembrane domain and a cytoplasmic domain, which form the ion pathway through the complex. At the molecular center, the four subunits of Kir6.2 form a canonical inward-rectifier K+ channel structure. In the propeller form, the position of the transporter module changes relative to the molecular centre. There are three different SUR subunits, SUR1 (ABCC8), SUR2A and SUR2B (ABCC9 isoforms 1 and 2). SUR1 channels are approximately 4-fold more ATP-sensitive than SUR2 channels.

Gene Ontology: potassium ion import across plasma membrane (GO:1990573); ATP binding (GO:0005524); potassium channel activity (GO:0005267); ADP binding (GO:0043531); potassium ion binding (GO:0030955); polyamine binding (GO:0019808); ATP-sensitive potassium channel complex (GO:0008282)